Organism: not recorded
EC: 2.6.1.52

## Reactions catalysed
Phosphohydroxypyruvic acid + L-Glutamic acid <=> Phosphoserine + Oxoglutaric acid

Enzyme or complex: Phosphoserine aminotransferase (UniProt Q80YG1)